L-Cystathionine
KEGG compound C02291

Properties:
* Formula: C7H14N2O4S
* Exact mass: 222.0674
* Mol weight: 222.26

Reactions:
* L-Cystathionine + H2O <=> L-Cysteine + Ammonia + 2-Oxobutanoate (R01001, EC 4.4.1.1)
* L-Cystathionine + H2O <=> L-Homocysteine + Ammonia + Pyruvate (R01286, EC 4.4.1.13)
* L-Serine + L-Homocysteine <=> L-Cystathionine + H2O (R01290, EC 4.2.1.22)
* O-Acetyl-L-homoserine + L-Cysteine <=> L-Cystathionine + Acetate (R03217, EC 2.5.1.48)
* O-Succinyl-L-homoserine + L-Cysteine <=> L-Cystathionine + Succinate (R03260, EC 2.5.1.48)
* L-Cystathionine <=> L-Cysteine + 2-Aminobut-2-enoate (R08632, EC 4.4.1.1)
* O-Acetyl-L-serine + L-Homocysteine <=> L-Cystathionine + Acetate (R10305, EC 2.5.1.134)
* O-Phospho-L-homoserine + L-Cysteine <=> L-Cystathionine + Orthophosphate (R13363, EC 2.5.1.160)

Pathways:
* Glycine, serine and threonine metabolism (map00260)
* Cysteine and methionine metabolism (map00270)
* One carbon pool by folate (map00670)
* Metabolic pathways (map01100)
* Biosynthesis of secondary metabolites (map01110)
* Biosynthesis of amino acids (map01230)
* Biosynthesis of cofactors (map01240)

Modules:
* Methionine biosynthesis, aspartate => homoserine => methionine (M00017)
* Methionine degradation (M00035)
* Cysteine biosynthesis, homocysteine + serine => cysteine (M00338)
* Cysteine biosynthesis, methionine => cysteine (M00609)

Cross-references:
* CAS: 56-88-2
* PubChem: 5347
* ChEBI: 17482
* KNApSAcK: C00007498
* J-GLOBAL: J4.574H
